Complex: High-throughput cluster 33
Organism: Saccharomyces cerevisiae S288C
Source: YHTP2008, clusters from affinity purification and mass spectrometry

Subunits:
1. CTF18
2. ELG1
3. RFC1
4. RFC2
5. RFC3
6. RFC4
7. RFC5
8. YMR181C

Related known complex: Replication factor C complex